Organism: Streptococcus pyogenes serotype M2 (strain MGAS10270)

Sub-pathway: XMP from xanthine
Step 1 of 1: Xanthine phosphoribosyltransferase, gene xpt (MGAS10270_Spy0972), UniProt Q1JGV7, EC 2.4.2.22
  XMP + diphosphate = xanthine + 5-phospho-alpha-D-ribose 1-diphosphate [RHEA:10800]
  Location: Cytoplasm
  Function: Converts the preformed base xanthine, a product of nucleic acid breakdown, to xanthosine 5'-monophosphate (XMP), so it can be reused for RNA or DNA synthesis.
  Evidence for the pathway: by sequence model

Pathway: XMP biosynthesis via salvage pathway (purine metabolism) in Streptococcus pyogenes serotype M2 (strain MGAS10270).
